YCL042W (SGD:S000000547)
GO-CAM causal activity model. Organism: Saccharomyces cerevisiae S288C.

Annotated activities:
- YCL042W has no recorded biological process [no data found: GO_REF:0000015]
- YCL042W has no recorded molecular function [no data found: GO_REF:0000015]
Other statements:
- YCL042W (located in cytoplasm) [high throughput direct assay: PMID 11914276]